TYSND1: pathway-derived functional interactions
Reactome functional interaction network. Organism: Homo sapiens.

- TYSND1 acts on [catalysis] ACAA1, ACOX1, AGPS, HSD17B4, PHYH, SCP2.
- TYSND1 is functionally linked, without direction, to [same complex, shared input] PEX10, PEX12, PEX13, PEX14, PEX2, PEX5.